Reaction: 1' Phosphoethanolamin lipidIVa + 1,2-Diacyl-sn-glycerol (dioctadec-11-enoyl, n-C18:1) = Phosphatidylethanolamine (dioctadec-11-enoyl, n-C18:1) + lipid IVA (E. coli)
Not balanced or not checked.

The same reaction in each source database:
- BiGG: 1,2-Diacyl-sn-glycerol (dioctadec-11-enoyl, n-C18:1) + 1' Phosphoethanolamin lipidIVa C70H132N3O26P3 = Phosphatidylethanolamine (dioctadec-11-enoyl, n-C18:1) + 2,3,2'3'-Tetrakis(beta-hydroxymyristoyl)-D-glucosaminyl-1,6-beta-D-glucosamine 1,4'-bisphosphate

Names: phosphoethanolamine transferase c C18 1

Source identifiers: BiGG PETNLA181pp
MetaNetX MNXR160540
